Curated chemical-gene interactions, Comparative Toxicogenomics Database
Organism: organism not stated

Interactions in context:
- DHFR protein results in increased metabolism of the compound (PMID 17413111)

Compound: dihydrofolate (MeSH C010920)
